Target: BCAR1
Organism: Homo sapiens
Identifier: P56945
Protein name: Breast cancer anti-estrogen resistance protein 1

Regulation collected from pathway and interaction resources:
1. SRC (Proto-oncogene tyrosine-protein kinase Src) activates BCAR1 [Adhesome, BEL-Large-Corpus, BioGRID, CA1, Cui2007, ELM, HINT, HPRD, HPRD-phos, IntAct, Li2012, Lit-BM-17, NetworKIN, PhosphoPoint, PhosphoSite, REACH, RLIMS-P, SIGNOR, SPIKE, Sparser, Wang, iPTMnet, phosphoELM; PMID 10085298, 10487518, 10542110, 10739664, 11514617, 12397603, 12615911, 12972425, 17038317, 8070403, 17129785, 9360983, 21034468, 9148935, 17016520, 17389395, 19901323, 11604500, 12480533, 15316024, 15817476, 17570479, 8670206, 15020686, 15212693, 19138410, 20103658, 20927395, 21301050, 21765460, 21937722, 21963850, 22710723, 23457577, 23974298, 24962474, 25976166, 28808245, 30422386, 15272013]
2. PTK2 (Focal adhesion kinase 1) activates BCAR1 [Adhesome, CA1, Cui2007, DOMINO, HINT, HPRD, HPRD-phos, KEGG, MPPI, PhosphoPoint, PhosphoSite, REACH, SIGNOR, SPIKE, Wang, iPTMnet, phosphoELM; PMID 10592173, 10753828, 11119718, 11514617, 11577104, 11839772, 12135674, 12615911, 15673687, 18233957, 21855630, 7479864, 8649427, 8662921, 8810278, 9038154, 9285683, 10545505, 12119061, 21034468, 9148935, 9360968, 9360983, 11604500, 12480533, 12972425, 8621540, 8670206, 19138410, 24939893, 10092764]
3. CRK (Adapter molecule crk) activates BCAR1 [Adhesome, BioGRID, CA1, Cui2007, ELM, HINT, HPRD, InnateDB, IntAct, KEGG, NetPath, SPIKE, Sparser, Wang; PMID 10085298, 10329689, 10592173, 10747099, 10753828, 11278916, 11369773, 11839772, 12615911, 12799422, 14657239, 15492270, 15673687, 16267043, 17038317, 18835194, 19380743, 8070403, 8662907, 9581808, 9860979, 9920935, 8631823, 20627867, 10208419, 16413489, 12065577, 8943292]
4. FYN (Tyrosine-protein kinase Fyn) activates (majority of sources) or inhibits BCAR1 [Adhesome, DOMINO, ELM, HINT, HPRD, HuRI, IntAct, KEGG, Lit-BM-17, NetPath, PhosphoPoint, SIGNOR, SPIKE, Wang; PMID 10739664, 11181827, 17129785, 17474147, 9188452, 9360983, 10542110, 31413325, 9020138, 24586768, 16713569]
5. ABL1 (Tyrosine-protein kinase ABL1) activates BCAR1 [Adhesome, BioGRID, HPRD, PhosphoPoint, SIGNOR, SPIKE, Wang, dbPTM; PMID 17129785, 7780740, 8810278, 17615370, 20841568, 15951569, 16212419, 18083107, 19534553]
6. CRKL (Crk-like protein) activates BCAR1 [Adhesome, Cui2007, HINT, HPRD, Lit-BM-17, NetPath, SPIKE, Wang; PMID 10592173, 10753828, 12345678, 18835194, 23770091, 8810278, 8978305, 9498705, 8943292]
7. PTPN1 (Tyrosine-protein phosphatase non-receptor type 1) inhibits BCAR1 [Adhesome, DEPOD, DOMINO, HINT, HPRD, InnateDB, IntAct, SPIKE, Wang; PMID 10889023, 12023880, 15866871, 16644720, 8615784, 8940134, 9407132, 9418872, 15588985]
8. PTPN12 (Tyrosine-protein phosphatase non-receptor type 12) inhibits BCAR1 [Adhesome, BioGRID, DEPOD, DOMINO, HINT, HPRD, IntAct, SIGNOR, SPIKE, Wang; PMID 11432829, 8887669, 9285683, 12714323, 9748319, 9920935]
9. PXN (Paxillin) activates BCAR1 [Adhesome, Cui2007, HPRD, REACH, SPIKE, Wang; PMID 11313252, 11577104, 8810278, 9418872, 9759889, 16814111]
10. PTK2B (Protein-tyrosine kinase 2-beta) acts on BCAR1 [Adhesome, BioGRID, Cui2007, HPRD, Lit-BM-17, NetPath, PhosphoPoint, Wang; PMID 11036077, 12893833, 8995252, 9020138, 9988732]
11. PTK6 (Protein-tyrosine kinase 6) activates BCAR1 [HPRD, PhosphoSite, REACH, SIGNOR, Sparser, iPTMnet, phosphoELM; PMID 15870699, 22084245, 25938342, 33391524]
12. CASP3 (Caspase-3) inhibits (majority of sources) or activates BCAR1 [HPRD, HPRD-phos, SPIKE, Wang; PMID 10712510, 11447317, 11511102]
13. EGFR (Epidermal growth factor receptor) inhibits BCAR1 [BEL-Large-Corpus, KEGG, Li2012, NetworKIN, SPIKE; PMID 17570479, 15951569, 17145710]
14. LYN (Tyrosine-protein kinase Lyn) activates BCAR1 [Adhesome, HPRD, InnateDB, NetPath, PhosphoPoint, SPIKE, Wang; PMID 10428862, 9020138, 9581808]
15. PTPRA (Receptor-type tyrosine-protein phosphatase alpha) inhibits BCAR1 [Adhesome, DEPOD, HPRD, Wang; PMID 10787408, 16814111, 15588985]
16. PTPRF (Receptor-type tyrosine-protein phosphatase F) inhibits BCAR1 [Adhesome, HPRD, SIGNOR, Wang; PMID 10320483, 10822386, 15588985]
17. BMX (Cytoplasmic tyrosine-protein kinase BMX) activates BCAR1 [InnateDB, PhosphoSite, SIGNOR, iPTMnet; PMID 15207703, 21937722]
18. FGFR1 (Fibroblast growth factor receptor 1) activates BCAR1 [HPRD, Li2012, PhosphoNetworks, PhosphoPoint, PhosphoSite, SIGNOR, Wang, iPTMnet, phosphoELM; PMID 12601080, 11019781]
19. CSK (Tyrosine-protein kinase CSK) acts on BCAR1 [Sparser, Wang; PMID 24962474]
20. FES (Tyrosine-protein kinase Fes/Fps) acts on BCAR1 [HPRD, PhosphoPoint; PMID 8999909]
21. HCK (Tyrosine-protein kinase HCK) activates BCAR1 [HPRD, NetPath, PhosphoPoint, SPIKE, Wang; PMID 9020138]
22. LCK (Tyrosine-protein kinase Lck) activates BCAR1 [HPRD, PhosphoPoint, Wang; PMID 9020138]
23. PIK3CA (Phosphatidylinositol 4,5-bisphosphate 3-kinase catalytic subunit alpha isoform) activates BCAR1 [Adhesome, Wang; PMID 10799562]
24. PIK3R1 (Phosphatidylinositol 3-kinase regulatory subunit alpha) activates BCAR1 [HPRD, Wang; PMID 10799562]
25. PKN3 (Serine/threonine-protein kinase N3) acts on BCAR1 [REACH, SIGNOR; PMID 30422386]
26. PPP2CA (Serine/threonine-protein phosphatase 2A catalytic subunit alpha isoform) inhibits BCAR1 [Adhesome, DEPOD, Wang; PMID 11593413]
27. PPP2CB (Serine/threonine-protein phosphatase 2A catalytic subunit beta isoform) acts on BCAR1 [DEPOD; PMID 11593413]
28. PPP2R5C (Serine/threonine-protein phosphatase 2A 56 kDa regulatory subunit gamma isoform) inhibits BCAR1 [CA1, Cui2007, Wang; PMID 11593413]
29. PTP4A3 (Protein tyrosine phosphatase type IVA 3) inhibits BCAR1 [DEPOD, NCI-PID, Wang; PMID 11355880]
30. PTPN14 (Tyrosine-protein phosphatase non-receptor type 14) inhibits BCAR1 [REACH, SIGNOR; PMID 22710723]
31. PTPRH (Receptor-type tyrosine-protein phosphatase H) inhibits BCAR1 [Adhesome, DEPOD, HPRD, Wang; PMID 11278335]
32. SLK (STE20-like serine/threonine-protein kinase) inhibits BCAR1 [KEGG, SPIKE; PMID 17474147]
33. Signalling regulators without a cited paper, each activates BCAR1: AFDN, AMBP, HRC, PTPN6, PTPRJ, PTPRM, RAD21 [KEGG]; BLK, CDC42, CSF1, CXCL12, CXCR4, EFNA1, EPHA2, FGR, FLT1, FLT4, GDNF, GFRA1, GNB1, GNG2, IRS1, ITGA10, ITGA11, ITGA2, ITGA2B, ITGA3, ITGA4, ITGA5, ITGA6, ITGA7, ITGA8, ITGA9, ITGAD, ITGAE, ITGAL, ITGAM, ITGAX, ITGB2, ITGB4, ITGB5, ITGB6, ITGB7, ITGB8, JAK2, KDR, PDGFB, PDGFD, PDGFRB, PECAM1, PRKCA, PRKCB, PRKCD, PRKCE, PRKCG, PRKCH, PRKCQ, RAC1, RET, RPS6KB1, VEGFA [Wang]; TNK2 [Wang, iPTMnet]
34. Signalling regulators without a cited paper, each inhibits BCAR1: FER, MET, SYNM [KEGG]; GNAI1, GNAI2, GNAI3, GNAO1, GNAZ, RGS1 [Wang]
35. Signalling regulators without a cited paper, each activates (majority of sources) or inhibits BCAR1: YES1 [HuRI, KEGG, Wang]
36. EGR1 (Early growth response protein 1) induces transcription of BCAR1 [ExTRI, PAZAR, SIGNOR, TRRUST, DoRothEA confidence A; PMID 22431919]
37. NAB2 (NGFI-A-binding protein 2) induces transcription of BCAR1 [SIGNOR, TRRUST; PMID 22431919]
38. Phosphorylation at Tyr12 by BMX [PhosphoSite, SIGNOR; PMID 21937722]
39. Phosphorylation at Tyr115 by SRC [HPRD, KEA, SIGNOR; PMID 12972425]
40. Dephosphorylation at Tyr128 by PTPN14 [SIGNOR; PMID 22710723]
41. Phosphorylation at Tyr128 by FGFR1 [KEA, Li2012, PhosphoNetworks, SIGNOR, phosphoELM; PMID 12601080, 11019781]; SRC [PhosphoSite, REACH, RLIMS-P, SIGNOR, Sparser; PMID 22710723, 24962474]; PTPN14 [REACH, SIGNOR; PMID 22710723]
42. Phosphorylation at Tyr161 by SRC [HPRD, PhosphoSite]
43. Phosphorylation at Tyr165 by SRC [HPRD, KEA, REACH, SIGNOR, Sparser; PMID 12972425, 15817476, 21301050, 21765460]; PTK6 [PhosphoSite, REACH, SIGNOR, Sparser; PMID 22084245, 25938342, 33391524]; PTK2 [PhosphoSite]
44. Phosphorylation at Tyr174 by FGFR1 [HPRD, PhosphoSite, phosphoELM]; SRC [HPRD, PhosphoSite, phosphoELM]
45. Phosphorylation at Tyr179 by SRC [HPRD, KEA, SIGNOR; PMID 12972425]
46. Phosphorylation at Tyr192 by SRC [HPRD, KEA, SIGNOR; PMID 12972425]
47. Phosphorylation at Tyr211 by SRC [HPRD, PhosphoSite, phosphoELM]; PTK6 [HPRD, PhosphoSite, phosphoELM]
48. Phosphorylation at Tyr225 by SRC [HPRD, PhosphoSite]
49. Phosphorylation at Tyr234 by SRC [HPRD, KEA, SIGNOR; PMID 12972425, 17016520, 17389395]
50. Phosphorylation at Tyr238 by SRC [HPRD, PhosphoSite]
51. Phosphorylation at Tyr249 by SRC [REACH, RLIMS-P, SIGNOR, Sparser; PMID 12972425, 21301050, 21963850, 22710723]; ABL1 [dbPTM; PMID 15951569, 16212419, 18083107, 19534553]; FGFR1 [KEA, Li2012, PhosphoNetworks, SIGNOR, phosphoELM; PMID 12601080]
52. Phosphorylation at Tyr267 by SRC [HPRD, KEA, SIGNOR; PMID 12972425, 17016520, 17389395]
53. Phosphorylation at Tyr280 by SRC [HPRD, PhosphoSite, phosphoELM]
54. Phosphorylation at Tyr287 by SRC [HPRD, KEA, SIGNOR; PMID 12972425, 17016520]
55. Phosphorylation at Tyr295 by FGFR1 [HPRD, PhosphoSite, phosphoELM]
56. Phosphorylation at Tyr306 by FGFR1 [KEA, Li2012, PhosphoNetworks, SIGNOR, phosphoELM; PMID 12601080]
57. Phosphorylation at Tyr313 by SRC [HPRD, PhosphoSite]
58. Cleavage at Asp318 by CASP3 [HPRD; PMID 10712510]
59. Phosphorylation at Tyr327 by FGFR1 [KEA, Li2012, PhosphoNetworks, SIGNOR, phosphoELM; PMID 12601080]
60. Phosphorylation at Tyr333 by SRC [HPRD, PhosphoSite]
61. Phosphorylation at Tyr352 by FGFR1 [HPRD, PhosphoSite, phosphoELM]
62. Phosphorylation at Tyr362 by SRC [HPRD, KEA, SIGNOR; PMID 12972425, 17016520, 17389395]
63. Phosphorylation at Tyr373 by FGFR1 [HPRD, PhosphoSite, phosphoELM]
64. Phosphorylation at Tyr387 by SRC [HPRD, KEA, SIGNOR; PMID 12972425, 17016520, 17389395, 19901323, 15316024]
65. Phosphorylation at Tyr408 by SRC [HPRD, PhosphoSite]
66. Phosphorylation at Tyr410 by PTK2 [PhosphoSite, REACH; PMID 19138410, 24939893]; FGFR1 [KEA, PhosphoNetworks, SIGNOR, phosphoELM; PMID 12601080]
67. Phosphorylation at Ser428 by PKN3 [REACH, SIGNOR; PMID 30422386]
68. Phosphorylation at Tyr433 by SRC [HPRD, PhosphoSite, phosphoELM]
69. Phosphorylation at Tyr456 by FGFR1 [HPRD, PhosphoSite, phosphoELM]; PTK2 [HPRD, PhosphoSite, phosphoELM]
70. Cleavage at Asp650 by CASP3 [HPRD; PMID 10712510]
71. Phosphorylation at Tyr653 by SRC [BEL-Large-Corpus, HPRD, KEA, Li2012, SIGNOR, phosphoELM; PMID 11604500, 12480533, 12972425, 17570479, 8670206, 15212693]; PTK2 [KEA; PMID 11604500, 12480533, 12972425, 8670206]
72. Phosphorylation at Tyr664 by PTK2 [HPRD, KEA, SIGNOR; PMID 12119061, 9360968, 9360983, 11604500, 8621540]; SRC [SIGNOR; PMID 11604500]; PTK6 [PhosphoSite, SIGNOR; PMID 22084245]
73. Phosphorylation at Tyr666 by PTK2 [HPRD, KEA, SIGNOR; PMID 9360983, 11604500]; SRC [SIGNOR; PMID 11604500]
74. Phosphorylation at Tyr699 by SRC [HPRD, PhosphoSite, phosphoELM]
75. Phosphorylation at Tyr710 by PTK2 [HPRD, PhosphoSite, phosphoELM]; PTK6 [HPRD, PhosphoSite, phosphoELM]
76. Phosphorylation at Tyr712 by PTK2 [HPRD, PhosphoSite]
77. Binding partners, no direction known: ACTB [Adhesome, SPIKE; PMID 18164686]; AJUBA [Adhesome, HPRD, Wang; PMID 15728191]; BCAR1 [HINT, NetPath; PMID 15784259, 18321991, 8943292, 9020138]; BCAR3 [Adhesome, DIP, HINT, IntAct, Wang; PMID 10896938, 12517963, 22081014, 33961781, 35271311]; CBL [Adhesome, Wang; PMID 8683103]; E2F2 [HPRD, SPIKE; PMID 16169070]; EFS [HPRD, SPIKE; PMID 16169070]; ESR1 [BioGRID, HPRD; PMID 19331827, 15020686]; FXYD6 [HPRD, SPIKE; PMID 16169070]; GLIS2 [HINT, HuRI; PMID 28808245]; HSPA5 [HPRD, SPIKE; PMID 16169070]; INPPL1 [Adhesome, HPRD, Lit-BM-17; PMID 11158326]; ITGAV [Adhesome, Wang; PMID 16600665]; MAPK8IP3 [Adhesome, Wang; PMID 16141199]; MMP14 [Adhesome, HPRD, SPIKE; PMID 18164686]; NCK2 [Adhesome, HuRI, Wang; PMID 20637038]; NEDD9 [Adhesome, HPRD, Wang; PMID 10502414, 8668148, 9020138, 9366405]; NPHP1 [HINT, HPRD, Lit-BM-17, SPIKE; PMID 10739664, 18477472, 11493697, 16713569]; PKD1 [Adhesome, HPRD; PMID 11113628]; PPP1R15A [HPRD, SPIKE; PMID 16169070]; SH2D3C [BioGRID, DIP, HINT, HPRD, IntAct; PMID 10692442, 22081014, 33961781]; SH3KBP1 [Adhesome, HPRD; PMID 11071869, 12618476]; SRCIN1 [Adhesome, HPRD, SPIKE; PMID 14657239]; TNS3 [HINT, SPIKE; PMID 15140944, 19732724]; TRIP6 [Adhesome, HPRD, SPIKE, Wang; PMID 11782456, 14688263, 16713569]; TUBA4A [HPRD, SPIKE; PMID 16169070, 17145710]; VCL [Adhesome, HuRI, Wang; PMID 11577104]; VPS11 [HPRD, SPIKE; PMID 16169070]; YWHAZ [HINT, HPRD; PMID 10026197, 35271311]; ZYX [Adhesome, Wang; PMID 11782456]

Intercellular roles and location: intracellular, intracellular intercellular related
NetPath pathways: B cell receptor (BCR); Epidermal growth factor receptor (EGFR); Fibroblast growth factor-1 (FGF1); Gastrin; Transforming growth factor beta (TGF-beta) receptor